# Chlorthalidone (USP)
KEGG drug D00272
Also called: Chlortalidone (JAN/INN); Hygroton (TN); Thalitone (TN)

## Properties
- Formula: C14H11ClN2O4S
- Exact mass: 338.0128
- Mol weight: 338.77

## Efficacy
- Antihypertensive, Diuretic, Na+-Cl- symport inhibitor

## Diseases
- Hypertension
- Nephrotic syndrome

## Targets
- SLC12A3 (TSC)
- SLC12A1 (NKCC2)

## Class
- Cardiovascular agent
- DG03231  Antihypertensive
- DG02992  Thiazide related diuretic
- DG01690  Sulfonamide diuretic
- DG02992  Thiazide related diuretic

## Products
- CHLORTHALIDONE (A-S Medication Solutions), CHLORTHALIDONE (A-S Medication Solutions), CHLORTHALIDONE (A-S Medication Solutions), CHLORTHALIDONE (A-S Medication Solutions), CHLORTHALIDONE (A-S Medication Solutions), CHLORTHALIDONE (A-S Medication Solutions), CHLORTHALIDONE (Ajanta Pharma USA), CHLORTHALIDONE (Alembic Pharmaceuticals Limited), CHLORTHALIDONE (Alembic Pharmaceuticals), CHLORTHALIDONE (American Health Packaging), CHLORTHALIDONE (Amneal Pharmaceuticals LLC), CHLORTHALIDONE (Aphena Pharma Solutions - Tennessee), CHLORTHALIDONE (Aphena Pharma Solutions - Tennessee), CHLORTHALIDONE (Aphena Pharma Solutions - Tennessee), CHLORTHALIDONE (Aphena Pharma Solutions - Tennessee), CHLORTHALIDONE (Ascend Laboratories), CHLORTHALIDONE (AvPAK), CHLORTHALIDONE (Bryant Ranch Prepack), CHLORTHALIDONE (Bryant Ranch Prepack), CHLORTHALIDONE (Bryant Ranch Prepack), CHLORTHALIDONE (Bryant Ranch Prepack), CHLORTHALIDONE (Bryant Ranch Prepack), CHLORTHALIDONE (Bryant Ranch Prepack), CHLORTHALIDONE (Bryant Ranch Prepack), CHLORTHALIDONE (Bryant Ranch Prepack), CHLORTHALIDONE (Bryant Ranch Prepack), CHLORTHALIDONE (Bryant Ranch Prepack), CHLORTHALIDONE (Bryant Ranch Prepack), CHLORTHALIDONE (Bryant Ranch Prepack), CHLORTHALIDONE (Bryant Ranch Prepack), CHLORTHALIDONE (Bryant Ranch Prepack), CHLORTHALIDONE (Bryant Ranch Prepack), CHLORTHALIDONE (Bryant Ranch Prepack), CHLORTHALIDONE (Bryant Ranch Prepack), CHLORTHALIDONE (Bryant Ranch Prepack), CHLORTHALIDONE (Bryant Ranch Prepack), CHLORTHALIDONE (Chartwell RX), CHLORTHALIDONE (Coupler LLC), CHLORTHALIDONE (Coupler LLC), CHLORTHALIDONE (Direct_Rx), CHLORTHALIDONE (Direct_Rx), CHLORTHALIDONE (Direct_Rx), CHLORTHALIDONE (Dr. Reddy's Laboratories), CHLORTHALIDONE (Dr. Reddy's Laboratories), CHLORTHALIDONE (Ipca Laboratories Limited), CHLORTHALIDONE (JUBILANT CADISTA PHARMACEUTICALS), CHLORTHALIDONE (Lifestar Pharma LLC), CHLORTHALIDONE (Macleods Pharmaceuticals Limited), CHLORTHALIDONE (Major Pharmaceuticals), CHLORTHALIDONE (Major Pharmaceuticals), CHLORTHALIDONE (Mylan Institutional), CHLORTHALIDONE (Mylan Pharmaceuticals), CHLORTHALIDONE (Nivagen Pharmaceuticals), CHLORTHALIDONE (Northstar Rx LLC.), CHLORTHALIDONE (Northwind Health Company), CHLORTHALIDONE (Northwind Health Company), CHLORTHALIDONE (Northwind Health Company), CHLORTHALIDONE (Northwind Health Company), CHLORTHALIDONE (Northwind Health Company), CHLORTHALIDONE (PD-Rx Pharmaceuticals), CHLORTHALIDONE (PD-Rx Pharmaceuticals), CHLORTHALIDONE (Preferred Pharmaceuticals), CHLORTHALIDONE (Preferred Pharmaceuticals), CHLORTHALIDONE (Preferred Pharmaceuticals), CHLORTHALIDONE (Preferred Pharmaceuticals), CHLORTHALIDONE (Proficient Rx LP), CHLORTHALIDONE (Proficient Rx LP), CHLORTHALIDONE (REMEDYREPACK), CHLORTHALIDONE (REMEDYREPACK), CHLORTHALIDONE (REMEDYREPACK), CHLORTHALIDONE (Rising Pharma Holdings), CHLORTHALIDONE (Rising Pharma Holdings), CHLORTHALIDONE (Safecor Health), CHLORTHALIDONE (Sun Pharmaceutical Industries), CHLORTHALIDONE (TAGI Pharma), CHLORTHALIDONE (Umedica Laboratories USA), CHLORTHALIDONE (Unichem Pharmaceuticals (USA)), CHLORTHALIDONE (Zydus Lifesciences Limited), CHLORTHALIDONE (Zydus Pharmaceuticals USA)

## Classification
- Anatomical Therapeutic Chemical (ATC) classification > C CARDIOVASCULAR SYSTEM > C03 DIURETICS > C03B LOW-CEILING DIURETICS, EXCL. THIAZIDES > C03BA Sulfonamides, plain > C03BA04 Chlortalidone
- USP drug classification > Cardiovascular Agents > Diuretics, Thiazide > Chlorthalidone
- Drug groups > Cardiovascular agent > DG03231  Antihypertensive > DG02992  Thiazide related diuretic
- Drug groups > Cardiovascular agent > DG01690  Sulfonamide diuretic > DG02992  Thiazide related diuretic
- Target-based classification of drugs > Transporters > Solute carrier family > SLC12 > SLC12A1 (NKCC2)
- Target-based classification of drugs > Transporters > Solute carrier family > SLC12 > SLC12A3 (TSC)

## Comment
- Sulfonamide derivative
- ATC code: C03BA04
- Product: D00272<US>
- Product (mixture): D10589<US> D10592<US>

## Cross-references
- CAS: 77-36-1
- PubChem: 7847338
- ChEBI: 3654
- LigandBox: D00272
- J-GLOBAL: J1.476A
